Pathway figure: Inborn Errors of Immunity Presenting with Early-Onset Severe Atopy
Paper: Inborn Errors of Immunity Presenting with Early-Onset Severe Atopy. Nipat Chuleerarux, et al. Medicina (Kaunas). 2025 Jan;61(1). PMC11767231, F3
Possible Homo sapiens genes, matched automatically to the figure's text: TRBV20OR9-2, TRA, TRB, TRD, TRG, IKBKG, CD40, CUX1, NFKB2, OAS3, PMEL, SART3, TPX2, SND1, ASCC2, RELB

Caption: NF-κB signaling pathway, involving either NEMO in the canonical pathway or RelB in the non-canonical pathway, is crucial for cell proliferation and immunity
